MNXR106991: D-xylulose-5-phosphate:formaldehyde glycolaldehydetransferase

Reaction: formaldehyde (MNXM1364673) + D-xylulose 5-phosphate (MNXM186) = D-glyceraldehyde 3-phosphate (MNXM1372045) + dihydroxyacetone (MNXM460)
Mass and charge balanced.
Compounds:
- formaldehyde (MNXM1364673; chebi:16842), CH2O, charge 0, SMILES [H]C([H])=O
- D-xylulose 5-phosphate (MNXM186; chebi:57737), C5H9O8P, charge -2, SMILES O=C(CO)[C@@H](O)[C@H](O)COP(=O)([O-])[O-]
- D-glyceraldehyde 3-phosphate (MNXM1372045; chebi:59776), C3H5O6P, charge -2, SMILES O=C[C@H](O)COP(=O)([O-])[O-]
- dihydroxyacetone (MNXM460; chebi:16016), C3H6O3, charge 0, SMILES O=C(CO)CO
EC numbers: 2.2.1.1 (transketolase); 2.2.1.3 (formaldehyde transketolase)

The same reaction in each source database:
- KEGG R01440 (D-xylulose-5-phosphate:formaldehyde glycolaldehydetransferase): D-Xylulose 5-phosphate + Formaldehyde <=> D-Glyceraldehyde 3-phosphate + Glycerone
- MetaCyc FORMALDEHYDE-TRANSKETOLASE-RXN: formaldehyde + D-xylulose 5-phosphate => dihydroxyacetone + D-glyceraldehyde 3-phosphate
- Rhea 24264: D-xylulose 5-phosphate + formaldehyde = dihydroxyacetone + D-glyceraldehyde 3-phosphate
- SABIO-RK 1622: D-Xylulose 5-phosphate + Formaldehyde = D-Glyceraldehyde 3-phosphate + Dihydroxyacetone
- ModelSEED rxn01048 (D-Xylulose-5-phosphate:formaldehyde glycolaldehydetransferase; D-xylulose-5-phosphate:formaldehyde glycolaldehydetransferase; R01440; dihydroxyacetone synthase; formaldehyde transketolase): Formaldehyde + D-Xylulose5-phosphate = Glyceraldehyde3-phosphate + Glycerone
- ModelSEED rxn19714 (formaldehyde transketolase; D-Xylulose-5-phosphate:formaldehyde glycolaldehydetransferase; D-xylulose-5-phosphate:formaldehyde glycolaldehydetransferase; FORMALDEHYDE-TRANSKETOLASE-RXN.x; dihydroxyacetone synthase): Formaldehyde + D-Xylulose5-phosphate = Glyceraldehyde3-phosphate + Glycerone
- VMH X5PGAT: formaldehyde + D-xylulose 5-phosphate(2-) => glycerone + Glyceraldehyde 3-phosphate
